Reaction: H2O + D-Alanylglycylglycine <-> D-Alanine + Glycylglycine (SABIO-RK)

Ochrobactrum anthropi: D-stereospecific aminopeptidase (EC 3.4.11.19).
  H2O + D-Alanylglycylglycine => Glycylglycine + D-Alanine; pH 8, 30 °C; Vmax 0.01332 katal g^-1, concentration(D-Alanylglycylglycine) 0 to 0.1 M, Km(D-Alanylglycylglycine) 0.00037 M